Organism: Wolbachia pipientis wMel

Sub-pathway: heme O from protoheme
Step 1 of 1: Protoheme IX farnesyltransferase, gene ctaB (WD_0302), UniProt Q73I75, EC 2.5.1.141
  heme b + (2E,6E)-farnesyl diphosphate + H2O = Fe(II)-heme o + diphosphate [RHEA:28070]
  Location: Cell membrane; Multi-pass membrane protein
  Evidence for the pathway: by sequence model

Pathway: heme O biosynthesis (porphyrin-containing compound metabolism) in Wolbachia pipientis wMel.
